Reaction: 1,4-alpha-D-Glucan <=> Starch
KEGG reaction R06186

Equation:
1,4-alpha-D-Glucan <=> Starch

Enzymes:
* 1,4-alpha-glucan branching enzyme (EC 2.4.1.18)

Comment:
* Same as: R02110
